# IL7R
Type: protein
Organism: Homo sapiens
Identifier: P16871
Protein name: Interleukin-7 receptor subunit alpha

Curated causal relations that act on it:
- IL7 (Interleukin-7) up-regulates IL7R by binding.
  Evidence (PMID 20089933; Homo sapiens, satellite cell, muscle, skeletal muscle, myotube): This receptor (il-7r) is a heterodimer consisting of the il-7r chain and the common cytokine ? -chain.
  Evidence (PMID 8204885; Homo sapiens, T-lymphocyte): Antibody r34.34 was further found to be directed against an epitope interfering with binding of interleukin-7 (il-7) to pre-alp cells. Expression cloning from a pre-alp cdna library showed that r34.34 antigen is cdw127, the 75- to 80-kd il-7 receptor. Proliferation of the b-lineage all cell lines reh and mieliki was inhibited by il-7, and this effect was specifically reverted by moab r34.34. In addition, antibody r34.34 specifically inhibited il-7-dependent proliferation of normal bcp, pre-alp cells, and peripheral t cells. These results imply that both inhibitory and proliferative effects of il-7 can be mediated through the same receptor on various lineages.
- NOTCH (protein family: NOTCH1, NOTCH2, NOTCH4, NOTCH3) increases the expression of IL7R by transcriptional regulation (indirect).
  Evidence (PMID 22577461; Homo sapiens, T-lymphocyte): Constitutive Notch Activation Upregulates Pax7 and Promotes the Self-Renewal of Skeletal Muscle Satellite Cells
- NOTCH1 (Neurogenic locus notch homolog protein 1) increases the expression of IL7R by transcriptional regulation (indirect).
  Evidence (PMID 22577461; Homo sapiens, T-lymphocyte): E2a positively regulates notch1 expression, which induces the expression of hebalt, bcl11b, and il7r.